Heme oxygenase 1 (gene HMOX1, UniProt P09601, HMDBP00198, locus 22q13.1); also called HO-1

Organism: Homo sapiens
EC: 1.14.14.18
Location: Microsome; Endoplasmic reticulum
General function: Involved in heme oxygenase (decyclizing) activity
Specific function: Heme oxygenase cleaves the heme ring at the alpha methene bridge to form biliverdin. Biliverdin is subsequently converted to bilirubin by biliverdin reductase. Under physiological conditions, the activity of heme oxygenase is highest in the spleen, where senescent erythrocytes are sequestrated and destroyed.
Domains: Heme_oxygenase (PF01126)

Reactions:
reaction R03683 (experimental data)

Pathways:
Acute Intermittent Porphyria (SMP00344); Congenital Erythropoietic Porphyria (CEP) or Gunther Disease (SMP00345); Hereditary Coproporphyria (HCP) (SMP00342); HIF-1 signaling pathway (map04066); Mineral absorption (map04978); Porphyria Variegata (PV) (SMP00346); Porphyrin and chlorophyll metabolism (map00860); Porphyrin Metabolism (SMP00024)

Associated metabolites:
Biliverdin; Heme; Bilirubin (PMID 18206168); NADPH; FADH; FAD; Carbon monoxide; Oxygen; Water; alpha-Tocopherol (PMID 20153624); Fe2+; Iron

Gene Ontology:
Biological process: small molecule metabolic process; cell death; transmembrane transport; cellular iron ion homeostasis; regulation of blood pressure; negative regulation of leukocyte migration; response to hydrogen peroxide; protein homooligomerization; cellular response to cadmium ion; angiogenesis; negative regulation of smooth muscle cell proliferation; response to estrogen stimulus; negative regulation of apoptotic process; positive regulation of I-kappaB kinase/NF-kappaB cascade; heme catabolic process; positive regulation of vasodilation; positive regulation of angiogenesis; excretion; intracellular protein kinase cascade; low-density lipoprotein particle clearance; negative regulation of neuron apoptotic process; negative regulation of sequence-specific DNA binding transcription factor activity; regulation of angiogenesis; response to nicotine; cellular response to hypoxia; cellular response to nutrient; endothelial cell proliferation; erythrocyte homeostasis; heme oxidation; intrinsic apoptotic signaling pathway in response to DNA damage; negative regulation of DNA binding; negative regulation of mast cell cytokine production; negative regulation of mast cell degranulation; positive regulation of chemokine biosynthetic process; positive regulation of smooth muscle cell proliferation; regulation of sequence-specific DNA binding transcription factor activity; regulation of transcription from RNA polymerase II promoter in response to oxidative stress; small GTPase mediated signal transduction; smooth muscle hyperplasia; wound healing involved in inflammatory response
Cellular component: endoplasmic reticulum membrane; cytosol; nucleus; extracellular space; nucleolus; caveola
Function: catalytic activity; oxidoreductase activity; heme oxygenase (decyclizing) activity; oxidoreductase activity, acting on paired donors, with incorporation or reduction of molecular oxygen
Molecular function: metal ion binding; protein homodimerization activity; signal transducer activity; heme binding; enzyme binding; heme oxygenase (decyclizing) activity; phospholipase D activity
Process: metabolic process; nitrogen compound metabolic process; tetrapyrrole metabolic process; porphyrin metabolic process; oxidation reduction; heme metabolic process; heme oxidation

References:
PMID 19608861, PMID 17081983, PMID 10591208, PMID 19413330, PMID 15461802, PMID 3345742, PMID 2911585, PMID 2537723, PMID 10467099